A KEGG ortholog group

Reactions catalysed:
- 4-Methylaminobutyrate + Oxygen + H2O <=> 4-Aminobutanoate + Formaldehyde + Hydrogen peroxide (R10102)

Pathways:
- Nicotinate and nicotinamide metabolism (map00760)
- Microbial metabolism in diverse environments (map01120)

Functional classification:
- Enzymes > 1. Oxidoreductases > 1.5  Acting on the CH-NH group of donors > 1.5.3  With oxygen as acceptor > 1.5.3.19  this ortholog

Name of this ortholog: 4-methylaminobutanoate oxidase (formaldehyde-forming)
KEGG ortholog K19191
Symbol: mabO
EC: 1.5.3.19

References:
- Chiribau CB et al. A novel gamma-N-methylaminobutyrate demethylating oxidase involved in catabolism of the tobacco alkaloid nicotine by Arthrobacter nicotinovorans pAO1. Eur J Biochem 271:4677-84 (2004) doi:10.1111/j.1432-1033.2004.04432.x
